RBM42 (RNA binding motif protein 42)
Signalling relations curated in SPIKE. Organism: Homo sapiens.

- Interacts with: HNRNPK [PMID 16189514]